Pathway figure: Keratin 17 signaling pathway
Paper: Keratin as a Potential Prognostic Biomarker for Breast Cancer Progression: An Evidence-Synthesizing Narrative Review. Astrid Feinisa Khairani, et al. Breast Cancer (Dove Med Press). 2026;18(NA). PMC13012150, F8
Automatic matches of the figure's words to Homo sapiens gene names (unchecked): STAT3, EGFR, TNF

Caption: Keratin 17 signaling pathway. The pink elements represent chemoresistance
